Pathway figure: Chronic exposure to TGFB1 regulates myeloid cell inflammatory response in an IRF7-dependent manner
Paper: Chronic exposure to TGFβ1 regulates myeloid cell inflammatory response in an IRF7-dependent manner. Merav Cohen, et al. EMBO J. 2014 Dec 17;33(24):2906-2921. PMC4282639, F6
Text mining of the figure suggests these Homo sapiens genes: TGFB1, TGFB2, IRF7, TGFBR1, CXCL1, CXCL2

Caption: During homeostasis, the CNS microenvironment is enriched with the anti-inflammatory cytokines TGFβ1 and TGFβ2, and adult microglia express their relevant receptors. As a result of chronic exposure to a TGFβ1-enriched microenvironment, the mRNA levels of Irf7 are down-regulated in microglia, and the anti-viral program is shut off; consequently, the transcription of IRF7-induced genes is suppressed.A CNS insult results in the activation of resident microglia and a robust M1 response, characterized by the induction of the inflammatory program (NF-κB) and the transcription of pro-inflammatory cytokines such as Tnfa, Il1b, Cxcl1, and Cxcl2 and the down-regulation of Il10 expression. The low expression levels of Irf7, resulting from long microglial exposure to TGFβ1, prevent the switch to M2 anti-inflammatory phenotype and lead to a vicious cycle of the M1 response in adult microglia.Treatment of the TGFβ1-imprinted microglia, under inflammatory conditions, with IFNβ1, induces Irf7 expression and consequently the expression of IRF7-associated genes. IRF7 induction rescues the switch from M1 to M2 phenotype, possibly through inhibition of the NF-κB pathway. The up-regulation of IRF7 results in direct suppression of pro-inflammatory gene expression (e.g., Tnfa, Il1b, Cxcl1 and Cxcl2) and in indirect induction of Il10 transcripts. Black dotted lines denote pathways that are not fully characterized in this study; gray broken lines denote the suggested pathway.
